Subunit: IGLL1
Organism: Homo sapiens

Complexes listed under this subunit:
1. IGHM-VPREB1-IGLL1 complex: VPREB1 x2, IGLL1 x2 [Compleat, PDB; PMID 11564802; PDB:2h32, PDB:2h3n]